Relations of Homo sapiens MAF1 in PhosphoSitePlus, through Pathway Commons

MAF1 has its phosphorylation controlled by MTOR [PMID 17525332, 18077418, 18669648, 19651622, 19690332, 20068231 and 32 more].